Biosynthesis of capsular polysaccharide in Actinobacillus pleuropneumoniae

Organism: Actinobacillus pleuropneumoniae (NCBI taxon 715)
Biosynthetic class: saccharide
Locus: AY534317.1
Annotation: completeness unknown, quality questionable.

Compounds
capsular polysaccharide: C15H29O16P, 496.1193 Da; SMILES CCCO[C@@H]1C([C@]([C@H]([C@H](O1)CO)O[C@H]2[C@@H]([C@H]([C@H]([C@H](O2)CO)O)O)O)(O)OP(=O)(O)O)(O)O; database ids pubchem:195740

Genes, in cluster order
cpx7D (AAT06398.1; 206 aa, - strand): Cpx7D. predicted role: transport; domains Poly_export
cps7A (AAT06399.1; 378 aa, + strand): Cps7A
cps7B (AAT06400.1; 142 aa, + strand): Cps7B. predicted role: biosynthetic, additional; domains CTP_transf_like
cps7C (AAT06401.1; 378 aa, + strand): Cps7C
cps7D (AAT06402.1; 1236 aa, + strand): Cps7D. predicted role: biosynthetic, additional; domains Glycos_transf_1

References: PMID 18215476